SEED subsystem: D-Sorbitol(D-Glucitol) and L-Sorbose Utilization

The glucitol (sorbitol) operon express a phosphoenolpyruvate:sugar phosphotransferase system that is responsible for the uptake and catabolism of D-glucitol from the environment.
The operon is known to consist of seven genes, gut(srl)AEBDMRQ. The EIIGut complex is formed by GutA (EIIC1 domain), GutE (EIIBC2 domains), and GutB (EIIA domain) and transports D-glucitol across the inner membrane and into the cell as D-glucitol 6-phosphate. D-Glucitol 6-phosphate is then further metabolized by GutD, an NADH-dependent dehydrogenase, to the glycolytic intermediate D-fructose 6-phosphate. Expression of the gut operon is tightly controlled by a complex multicomponent regulatory system, consisting of a transcriptional repressor (GutR) and a transcriptional activator (GutM). However, the function of GutQ remains unknown.

********VARIANT CODES:*************

1.0 – position one shows the presence of sorbitol (glucitol) operon ( as in Streptococcus mutans UA159);

0.1 - position two shows the presence of the L-sorbose utilization operon (as in Escherichia coli E2348/69);

1.1 - both operons- D-Sorbitol(D-Glucitol) and L-Sorbose Utilization – are present ( as in Escherichia coli 042)
"x" - in any position stands for a missing gene in the module.

Close biochemical relationships are inherent to the L-sorbose and D-sorbitol metabolic pathways in Gram-negative bacteria. They share a common enzymic step catalysed by a D-sorbitol-6-phosphate dehydrogenase that converts D-sorbitol 6-phosphate to D-fructose 6-phosphate with the concomitant reduction of NAD+ to NADH.

It’s shown that the gene encoding the sorbose-specific L-sorbose-1-phosphate reductase could complement the lack of the sorbitol-specific D-sorbitol-6-phosphate dehydrogenase in E. coli.


*********NOTES:**************

1.In two Shigella flexneri - GutA (PTS system, glucitol/sorbitol-specific IIC component) is absent.

2. Among all Yersinias sorbitol operon is present ONLY in Yersinia enterocolitica 8081, in all others it's not found.

3. The same story with Streptococcus - only Streptococcus mutans UA159 has D-Glucitol(sorbitol) Utilization operon.

*******REFERENCES***************

1. Meredith TC, Woodard RW. Identification of GutQ from Escherichia coli as a D-arabinose 5-phosphate isomerase. J Bacteriol. 2005 Oct;187(20):6936-42. PMID: 16199563

2. Boyd, D. A., T. Thevenot, M. Gumbmann, A. L. Honeyman, and I. R. Hamilton. 2000. Identification of the operon for the sorbitol (glucitol) phosphoenolpyruvate:sugar phosphotransferase system in Streptococcus mutans. Infect. Immun. 68:925-930.

3. Brunker P, Altenbuchner J, Mattes R. Structure and function of the genes involved in mannitol, arabitol and glucitol utilization from Pseudomonas fluorescens DSM50106. Gene. 1998 Jan 5;206(1):117-26. PMID: 9461423.

4. Yebra, M. J., Perez-Martinez, G. (2002). Cross-talk between the L-sorbose and D-sorbitol (D-glucitol) metabolic pathways in Lactobacillus casei. Microbiology 148: 2351-2359. PMID: 12177329.

5. Yebra, M. J., Veyrat, A., Santos, M. A. & Pérez-Martínez, G. (2000). Genetics of L-sorbose transport and metabolism in Lactobacillus casei. J Bacteriol 182, 155-163. PMID: 10613875

Literature:
Structure and function of the genes involved in mannitol, arabitol and glucitol utilization from Pseudomonas fluorescens DSM50106. Brünker P Gene 1998 Jan 5, PMID 9461423
Cross-talk between the L-sorbose and D-sorbitol (D-glucitol) metabolic pathways in Lactobacillus casei. Yebra MAJ Microbiology (Reading, England) 2002 Aug, PMID 12177329
Identification of GutQ from Escherichia coli as a D-arabinose 5-phosphate isomerase. Meredith TC Journal of bacteriology 2005 Oct, PMID 16199563